Organism: Mus musculus
Source: CORUM 5.0

Subunits:
1. Bhlhe40
2. Hdac8

Complex: Bhlhe40-Hdac8 complex